Pathway figure: Kinome-Wide Functional Genomics Screen Reveals a Novel Mechanism of TNFAlpha-Induced Nuclear Accumulation of the HIF-1A Transcription Factor in Cancer Cells
Paper: Kinome-Wide Functional Genomics Screen Reveals a Novel Mechanism of TNFα-Induced Nuclear Accumulation of the HIF-1α Transcription Factor in Cancer Cells. Angela Schoolmeesters, et al. PLoS One. 2012;7(2):e31270. PMC3280275, F6
Automatic matches of the figure's words to Homo sapiens gene names (unchecked): TRPM7, TRIB2, ADCK2, HIF1A

Caption: Our results suggest that TNFR1 receptor may convey its effect through a complex mechanism that includes a non-conventional NFkB-dependent pathway. This mechanism may negatively regulate production of reactive oxygen species and appears to be controlled by TRIB2, ADCK2 and PRKAR2B.
